A compound

[Properties]
  Formula: C32H48N7O20P3S
  Exact mass: 975.1888
  Mol weight: 975.75

[Reactions]
  (7aS)-7a-Methyl-1,5-dioxo-2,3,5,6,7,7a-hexahydro-1H-indene-4-carboxyl-CoA + H2O <=> this compound (R13481, EC 4.1.-.-)
  this compound + H2O <=> 9-Carboxy-6-methyl-3,7-dioxononanoyl-CoA (R13482, EC 4.1.-.-)

[Pathways]
  Steroid degradation (map00984)
  Microbial metabolism in diverse environments (map01120)

Name of this compound: (3R)-2-(2-carboxyethyl)-3-methyl-6-oxocyclohex-1-ene-1-carboxyl-CoA
KEGG compound C23020
Also called: COCHEA-CoA

[Cross-references]
  PubChem: 507530379
